Dihydroartemisinin Inhibits mTORC1 Signaling by Activating the AMPK Pathway in Rhabdomyosarcoma Tumor Cells
Dihydroartemisinin Inhibits mTORC1 Signaling by Activating the AMPK Pathway in Rhabdomyosarcoma Tumor Cells. Jun Luo, et al. Cells. 2021 Jun;10(6):1363. PMC8226784, F10

A proposed model of mTORC1 inhibition by DHA. DHA does not directly bind to mTOR or FKBP12. Besides, DHA alters neither the phosphorylation of IGF-IR/PI3K/Akt/PTEN and Erk1/2, nor the expression of HIF1α/REDD1 in tumor cells. Instead, DHA inhibits mTORC1 by activating the AMPK pathway. In addition, DHA induces the dissociation of raptor from mTOR and inhibit the activity of mTORC1. Abbreviations: 4E-BP1, eukaryotic initiation factor 4E (eIF4E) binding protein 1; Akt, protein kinase B; AMPK, AMP-activated protein kinase; DHA, dihydroartemisinin; ERK, extracellular signal-regulated kinases; FKBP12, FK506 binding protein 12; HIF1, hypoxia-inducible factor 1; IGF-1R, insulin-like growth factor-1 receptor; mLST8, mammalian lethal with sec-13 protein 8; mSin1, mammalian stress-activated protein kinase-interacting protein 1; mTOR, mammalian target of rapamycin; mTORC1, mTOR complex 1; mTORC2, mTOR complex 2; PDK1, PI3K, phosphoinositide 3-kinase; PTEN, phosphatase and tensin homolog; RAPTOR, regulatory-associated protein of mTOR; REDD1, Rheb, Ras homolog enriched in brain; RICTOR, rapamycin-insensitive companion of mTOR; S, serine; S6, ribosomal protein S6; S6K1, p70 S6 kinase 1; T, threonine; TSC1, tuberous sclerosis complex 1; TSC2, tuberous sclerosis complex 2.

Candidate Homo sapiens genes, from OCR of the figure and alias matching: MTOR, MLST8, TSC2, TSC1, RHEB, PTEN, RICTOR, PDK1
